Complex: DNA-directed RNA polymerase III complex, POLR3GL variant
Organism: Homo sapiens
Complex Portal accession: CPX-7482
Also called: Pol III alpha complex
Assembly: Heteroheptadecamer

Catalyzes the transcription of RNA from an DNA template by acting as a nucleotidyl transferase that polymerizes ribonucleotides at the 3' end of an RNA transcript. Responsible for the transcription of genes encoding short non-coding RNAs, such as tRNA, 5S rRNA and U6 snRNA transcripts. Pol III machinery recognizes conserved promoter elements located within the transcribed region, generally the box A and box B sequences, which contribute to the D- and T-loops in the tRNA structure. POLR3F, POLR3GL and POLR3C play a role in transcription initiation whereas the POLR3D-POLR3E heterodimer is crucial for the correct recognition of the termination signals of class III genes. POLR3K is required for RNA cleavage. Pol III initiation does not require ATP hydrolysis to open a transcription bubble to isolate and secure the template strand in the catalytic site and Pol III is capable of reinitiating transcription more rapidly on the same gene after the first transcription cycle without being released (facilitated reinitiation), resulting in a higher initiation efficiency; this appears to require an POLR3K-dependent conformational change of Pol III.

Properties: The polymerase consists of a core element with a central large cleft forming the active center. The clamp element is connected to the core through a set of flexible switches and moves to open and close the cleft. The cleft is surrounded by an upper jaw and a lower jaw. The jaws are thought to grab the incoming DNA template. The fork loop 1 interacts with the RNA-DNA hybrid, possibly stabilizing it.

Gene Ontology: RNA polymerase III complex (GO:0005666); nucleus (GO:0005634); DNA-directed 5'-3' RNA polymerase activity (GO:0003899); RNA polymerase III cis-regulatory region sequence-specific DNA binding (GO:0000992); single-stranded RNA binding (GO:0003727); transcription by RNA polymerase III (GO:0006383); transcription initiation at RNA polymerase III promoter (GO:0006384); termination of RNA polymerase III transcription (GO:0006386)

Components:
1. magnesium(2+) (CHEBI:18420), 1 copy
2. zinc(2+) (CHEBI:29105), 2 copies
3. POLR3A (DNA-directed RNA polymerase III subunit RPC1, UniProt O14802), 1 copy
4. POLR1C (DNA-directed RNA polymerases I and III subunit RPAC1, UniProt O15160), 1 copy
5. CRCP (DNA-directed RNA polymerase III subunit RPC9, UniProt O75575), 1 copy
6. POLR3D (DNA-directed RNA polymerase III subunit RPC4, UniProt P05423), 1 copy
7. POLR1D (DNA-directed RNA polymerases I and III subunit RPAC2, UniProt P0DPB6), 1 copy
8. POLR2E (DNA-directed RNA polymerases I, II, and III subunit RPABC1, UniProt P19388), 1 copy
9. POLR2H (DNA-directed RNA polymerases I, II, and III subunit RPABC3, UniProt P52434), 1 copy
10. POLR2K (DNA-directed RNA polymerases I, II, and III subunit RPABC4, UniProt P53803), 1 copy
11. POLR2F (DNA-directed RNA polymerases I, II, and III subunit RPABC2, UniProt P61218), 1 copy
12. POLR2L (DNA-directed RNA polymerases I, II, and III subunit RPABC5, UniProt P62875), 1 copy
13. POLR3GL (DNA-directed RNA polymerase III subunit RPC7-like, UniProt Q9BT43), 1 copy
14. POLR3C (DNA-directed RNA polymerase III subunit RPC3, UniProt Q9BUI4), 1 copy
15. POLR3F (DNA-directed RNA polymerase III subunit RPC6, UniProt Q9H1D9), 1 copy
16. POLR3E (DNA-directed RNA polymerase III subunit RPC5, UniProt Q9NVU0), 1 copy
17. POLR3B (DNA-directed RNA polymerase III subunit RPC2, UniProt Q9NW08), 1 copy
18. POLR3K (DNA-directed RNA polymerase III subunit RPC10, UniProt Q9Y2Y1), 1 copy
19. POLR3H (DNA-directed RNA polymerase III subunit RPC8, UniProt Q9Y535), 1 copy

EC: 2.7.7.6
Rhea reactions: RHEA:21248
Evidence: biological system reconstruction evidence based on paralogy evidence used in manual assertion (ECO:0005546)
References: PMID 35133940, PMID 33558764